Pathway: phosphatidylethanolamine biosynthesis
Organism: Salmonella agona (strain SL483)

Class: Phospholipid metabolism

Sub-pathway: phosphatidylethanolamine from CDP-diacylglycerol
Step 2 of 2: Phosphatidylserine decarboxylase proenzyme, gene psd (SeAg_B4626), UniProt B5F377, EC 4.1.1.65
  a 1,2-diacyl-sn-glycero-3-phospho-L-serine + H(+) = a 1,2-diacyl-sn-glycero-3-phosphoethanolamine + CO2 [RHEA:20828]
  Cofactors: pyruvate
  Location: Cell membrane; Peripheral membrane protein
  Evidence for the pathway: by sequence model
